Transcription factor: TAL1 (TAL bHLH transcription factor 1, erythroid differentiation factor)
Organism: Homo sapiens
Source: CollecTRI
Content: signed transcription factor to target gene interactions collected from curated and text-mined resources

Activated targets (15):
- NFE2 (nuclear factor, erythroid 2): ExTRI, NTNU curated, Pavlidis2021; PMID 16763211
- UBE2H (ubiquitin conjugating enzyme E2 H): DoRothEA-A, ExTRI, HTRI, SIGNOR; PMID 20028976
- HBG1 (hemoglobin subunit gamma 1): ExTRI, NTNU curated; PMID 10828043, 24470145
- ALDH1A2 (aldehyde dehydrogenase 1 family member A2): ExTRI, TRRUST; PMID 9819382
- ERG (ETS transcription factor ERG): NTNU curated, SIGNOR, TRRUST; PMID 21536859
- MYCN (MYCN proto-oncogene, bHLH transcription factor): TRRUST; PMID 24334727
- LMO2 (LIM domain only 2): ExTRI, Pavlidis2021; PMID 19171877
- PDZK1IP1 (PDZK1 interacting protein 1): ExTRI, NTNU curated, Pavlidis2021; PMID 23319051
- FUBP1 (far upstream element binding protein 1): SIGNOR; PMID 30653565
- GYPA (glycophorin A (MNS blood group)): ExTRI, Pavlidis2021; PMID 14749362
- MYB (MYB proto-oncogene, transcription factor): ExTRI, TRRUST; PMID 22897851
- MEF2C (myocyte enhancer factor 2C): Pavlidis2021, SIGNOR; PMID 21261500
- CCND1 (cyclin D1): ExTRI, GEREDB, Pavlidis2021; PMID 16368887
- HEY2 (hes related family bHLH transcription factor with YRPW motif 2): GEREDB; PMID 20511544
- ANGPT2 (angiopoietin 2): ExTRI, SIGNOR, TRRUST; PMID 22792348

Repressed targets (7):
- CD34 (CD34 molecule): TRRUST; PMID 14715640
- CD4 (CD4 molecule): GEREDB; PMID 12816868
- DCSTAMP (dendrocyte expressed seven transmembrane protein): ExTRI, NTNU curated; PMID 21990371, 23980096
- ETV2 (ETS variant transcription factor 2): ExTRI, NTNU curated; PMID 24984259
- NFKB1 (nuclear factor kappa B subunit 1): ExTRI, TRRUST; PMID 16778171
- PTPRU (protein tyrosine phosphatase receptor type U): Pavlidis2021; PMID 16621969
- RPS3A (ribosomal protein S3A): Pavlidis2021; PMID 16621969

Targets with no sign in the literature, counted as activated by default (74):
- CDKN2B (cyclin dependent kinase inhibitor 2B): ExTRI; PMID 20194619
- STMN1 (stathmin 1): ExTRI; PMID 23000483
- FCRL1 (Fc receptor like 1): HTRI; PMID 20028976
- CBFA2T3 (CBFA2/RUNX1 partner transcriptional co-repressor 3): ExTRI; PMID 16287841
- CHST11 (carbohydrate sulfotransferase 11): DoRothEA-A, HTRI; PMID 20028976
- PLCG1 (phospholipase C gamma 1): HTRI; PMID 20028976
- PPP3CA (protein phosphatase 3 catalytic subunit alpha): DoRothEA-A, HTRI; PMID 20028976
- MPO (myeloperoxidase): ExTRI; PMID 23554972
- CBX5 (chromobox 5): ExTRI; PMID 20855495
- LARP4B (La ribonucleoprotein 4B): HTRI; PMID 20028976
- IL6 (interleukin 6): ExTRI; PMID 22895549
- DSC3 (desmocollin 3): HTRI; PMID 20028976
- C3AR1 (complement C3a receptor 1): DoRothEA-A, HTRI; PMID 20028976
- CD74 (CD74 molecule): ExTRI; PMID 8895560
- FGFR1 (fibroblast growth factor receptor 1): ExTRI; PMID 15677454
- FBXW7 (F-box and WD repeat domain containing 7): ExTRI; PMID 23857984
- ADCY3 (adenylate cyclase 3): HTRI; PMID 20028976
- TAL1 (TAL bHLH transcription factor 1, erythroid differentiation factor): ExTRI; PMID 10625632, 12239153, 1396592, 14513050, 15477694, 16778171, 20028976, 20855495, 22728030, 22773876, 23698277, 7624120 and 2 more
- NKX3-1 (NK3 homeobox 1): ExTRI, NTNU curated; PMID 20855495, 22848398
- EPOR (erythropoietin receptor): ExTRI, TRRUST; PMID 22982397
- FPR2 (formyl peptide receptor 2): ExTRI; PMID 16007160
- LDB1 (LIM domain binding 1): ExTRI; PMID 14749362, 17964543, 19011221
- UBC (ubiquitin C): ExTRI; PMID 20028976
- KITLG (KIT ligand): ExTRI; PMID 8585967, 9292545
- MTX1 (metaxin 1): HTRI; PMID 20028976
- LMO1 (LIM domain only 1): ExTRI; PMID 23302769
- PADI6 (peptidyl arginine deiminase 6): HTRI; PMID 20028976
- NOS1 (nitric oxide synthase 1): HTRI; PMID 20028976
- ARVCF (ARVCF delta catenin family member): HTRI; PMID 20028976
- STIL (STIL centriolar assembly protein): GEREDB; PMID 17460775
- PIK3C3 (phosphatidylinositol 3-kinase catalytic subunit type 3): ExTRI; PMID 10527940
- NBAS (NBAS subunit of NRZ tethering complex): DoRothEA-A, HTRI; PMID 20028976
- KRT7 (keratin 7): TRRUST; PMID 20140202
- TERT (telomerase reverse transcriptase): ExTRI, TRRUST; PMID 19587703
- CDH23 (cadherin related 23): DoRothEA-A, HTRI; PMID 20028976
- DMP1 (dentin matrix acidic phosphoprotein 1): ExTRI; PMID 21312267
- FBN1 (fibrillin 1): HTRI; PMID 20028976
- STXBP3 (syntaxin binding protein 3): HTRI; PMID 20028976
- CDKN2A (cyclin dependent kinase inhibitor 2A): ExTRI; PMID 14651981, 20194619
- RUNX1 (RUNX family transcription factor 1): ExTRI, NTNU curated; PMID 18184866
- BRF1 (BRF1 general transcription factor IIIB subunit): DoRothEA-A, HTRI; PMID 20028976
- SSH2 (slingshot protein phosphatase 2): DoRothEA-A, HTRI; PMID 20028976
- RBFOX3 (RNA binding fox-1 homolog 3): HTRI; PMID 20028976
- CSNK2A1 (casein kinase 2 alpha 1): ExTRI; PMID 8895560
- FLT1 (fms related receptor tyrosine kinase 1): ExTRI; PMID 15477694
- SIRT1 (sirtuin 1): ExTRI; PMID 22773876
- MAP3K4 (mitogen-activated protein kinase kinase kinase 4): HTRI; PMID 20028976
- CDH5 (cadherin 5): ExTRI; PMID 17242194
- NTNG2 (netrin G2): HTRI; PMID 20028976
- NOTCH1 (notch receptor 1): ExTRI; PMID 23857984
- GATA4 (GATA binding protein 4): ExTRI; PMID 22773876
- EPB42 (erythrocyte membrane protein band 4.2): ExTRI; PMID 19799863
- PDIK1L (PDLIM1 interacting kinase 1 like): ExTRI; PMID 8895560
- GFI1 (growth factor independent 1 transcriptional repressor): NTNU curated; PMID 20516218
- MYOG (myogenin): ExTRI; PMID 22773876
- CA1 (carbonic anhydrase 1): ExTRI; PMID 22609543
- STRADA (STE20 related adaptor alpha): HTRI; PMID 20028976
- ITGA2B (integrin subunit alpha 2b): ExTRI; PMID 22554697
- KDM1A (lysine demethylase 1A): ExTRI; PMID 19497860
- PGAM5 (PGAM family member 5, mitochondrial serine/threonine protein phosphatase): HTRI; PMID 20028976
- MYO1E (myosin IE): HTRI; PMID 20028976
- PLEKHO1 (pleckstrin homology domain containing O1): DoRothEA-A, HTRI; PMID 20028976
- TRIB2 (tribbles pseudokinase 2): NTNU curated; PMID 22897851
- SBNO2 (strawberry notch homolog 2): ExTRI; PMID 23980096
- PMEL (premelanosome protein): ExTRI; PMID 1311214
- MEPE (matrix extracellular phosphoglycoprotein): ExTRI; PMID 21312267
- KDR (kinase insert domain receptor): ExTRI, GEREDB; PMID 11049987, 12569129, 12799070, 17306248, 18809240, 19029143
- CD7 (CD7 molecule): HTRI; PMID 20028976
- PTK2B (protein tyrosine kinase 2 beta): HTRI; PMID 20028976
- CWC27 (CWC27 spliceosome associated cyclophilin): HTRI; PMID 20028976
- TRAF3 (TNF receptor associated factor 3): HTRI; PMID 20028976
- KRT9 (keratin 9): ExTRI; PMID 15677454
- PTCRA (pre T cell antigen receptor alpha): ExTRI; PMID 11248806, 12566462, 14651981
- USP34 (ubiquitin specific peptidase 34): DoRothEA-A, HTRI; PMID 20028976
